# Midodrine
KEGG drug group DG00224

Class
  Cardiovascular agent
  DG01703  Cardiotonic
  DG01702  Phenethylamine cardiotonic
  DG01456  Adrenergic receptor agonist
  DG01450  alpha-Adrenergic receptor agonist
  DG01448  alpha1-Adrenergic receptor agonist
  Metabolizing enzyme inhibitor
  DG01645  CYP2D6 inhibitor

Members
  D08220  Midodrine (INN)
  D01307  Midodrine hydrochloride (JAN/USP)  <JP/US>

Comment
  ATC code: C01CA17
